A drug

Efficacy
Thrombolytic, Fibrinolytic, Urokinase plasminogen activator (u-PA)

Interactions
Drug interaction

Class
Blood modifier agent
DG01950  Antithrombotic agent
DG01707  Fibrinolytic
DG01701  Urokinase-type plasminogen activator

The drug described above: Urokinase (JP18/USAN/INN)
KEGG drug D03341
Also called: Abbokinase (TN)

Classification
Anatomical Therapeutic Chemical (ATC) classification > B BLOOD AND BLOOD FORMING ORGANS > B01 ANTITHROMBOTIC AGENTS > B01A ANTITHROMBOTIC AGENTS > B01AD Enzymes > B01AD04 Urokinase
Therapeutic category of drugs in Japan > 3  Agents affecting metabolism > 39  Other agents affecting metabolism > 395  Enzyme preparations > 3954  Urokinases
Drug groups > Blood modifier agent > DG01950  Antithrombotic agent > DG01707  Fibrinolytic > DG01701  Urokinase-type plasminogen activator > DG00162  Urokinase
Drugs listed in the Japanese Pharmacopoeia > Chemicals

Comment
urokinase plasminogen activator (u-PA) [EC:3.4.21.73]
Therapeutic category: 3954
ATC code: B01AD04
Chemical structure group: DG00162
Product (DG00162): D03341<JP>

Cross-references
CAS: 9039-53-6
PubChem: 17397491
